Automatic matches of the figure's words to Homo sapiens gene names (unchecked): KAT5, METTL8, ITFG1, TIPRL, MTMR11, LUC7L3, CTSL, NLN, BMPR2

Caption: The hypothetical involvement of proteins with lectin domains in plant defense. The lectin gene whose expression changed drastically during the Fusarium oxysporum infection and their potential association with the general processes are presented. The downregulated and upregulated pathways are given in blue and red backgrounds, respectively. Lectins are part of a comprehensive network of plant-pathogen interactions that includes cross-talk between plant resistance and pathogen spread. SA—salicylic acid, JA—jasmonic acid, ABA—abscisic acid, MEP—non-mevalonate pathway.
Paper: Using FIBexDB for In-Depth Analysis of Flax Lectin Gene Expression in Response to Fusarium oxysporum Infection. Natalia Petrova, et al. Plants (Basel). 2022 Jan;11(2):163. PMC8779086, F7
Pathway figure: Using FIBexDB for In-Depth Analysis of Flax Lectin Gene Expression in Response to Fusarium oxysporum Infection
